STAT5A
Organism: Homo sapiens

Complexes listed under this subunit:
1. STAT5A, IRF9 [KEGG-MEDICUS]
2. STAT5A homodimer complex: STAT5A x2 [CORUM, PDB; PMID 10594041; PDB:7tva]